BAG5: pathway-derived functional interactions
Reactome functional interaction network. Organism: Homo sapiens.

BAG5 acts on [catalysis] HSPA1B.
BAG5 is inhibited by (-) [inhibition] ST13.